AG-012986
Homo sapiens, Comparative Toxicogenomics Database, MeSH C512484

AG-012986 results in decreased activity of protein:
- CDK1, CDK2, CDK4, CDK5, CDK9 (PMID 22095879)

AG-012986 results in increased activity of protein:
- CASP3, CASP7 (PMID 22095879)

AG-012986 results in increased cleavage of protein:
- PARP1 (PMID 22095879)

Effects on cell and tissue processes:
- AG-012986 results in increased cell death, in Leukocytes (PMID 17211896)
- AG-012986 results in increased cell death, in Ependymoglial Cells, Cell Line, Transformed (PMID 30617560)
- AG-012986 results in decreased cell population proliferation, in HCT116 Cells (PMID 17211896)
